# SIRT1
Organism: Homo sapiens

Complexes listed under this subunit:
HT_SC_Cluster150: NOLC1, SIRT1 [Compleat]
DBC1-SIRT1 complex: CCAR2, SIRT1 [CORUM; PMID 18235502]
RENT: CDC14B, WDR75, SIRT1, CDC14A [Compleat; PMID 10219244]
RENT complex: CDC14B, SIRT1, CDC14A [Compleat; PMID 10219244]
eNoSc complex: RRP8, SUV39H1, SIRT1 [ComplexPortal; PMID 14755292, 21471221]
FOXO1-FHL2-SIRT1 complex: FOXO1, FHL2, SIRT1 [CORUM, Compleat; PMID 15692560]
FOXO3-SIRT1 complex, oxidative stress stimulated: FOXO3, SIRT1 [CORUM, Compleat; PMID 14976264]
SIRT1-HNF4-alpha-PGC-1-alpha complex, in response to fasting: HNF4A, SIRT1, PPARGC1A [Compleat; PMID 15744310]
SIRT1 homotrimer complex: SIRT1 x2 [CORUM, PDB; PMID 15469825; PDB:4i5i, PDB:4if6, PDB:4ig9, PDB:4kxq, PDB:5btr]